Regulator: ZNF33A (zinc finger protein 33A)
Species: Homo sapiens
Database: CollecTRI2
Regulator class: DNA-binding transcription factor
Content: signed links from curated resources and from text mining of abstracts (ExTRI2); counts in brackets are statements of an increase or a decrease

Activated targets (2):
- CDK2 (cyclin dependent kinase 2): ExTRI2; PMID 12535642
- MYC (MYC proto-oncogene, bHLH transcription factor): ExTRI2; PMID 35843263

Targets with no sign in the literature, given a positive sign by the database's default rules (1):
- ZNF25 (zinc finger protein 25): ExTRI2; PMID 8464732
